miltiradiene (cpd24289) in ModelSEED biochemistry

formula C20H32, charge 0, mass 272.0; SMILES CC(C)C1=CCC2=C(CC[C@H]3C(C)(C)CCC[C@]23C)C1; InChIKey BGVUIJDZTQIJIO-AZUAARDMSA-N

Synonyms: abieta-8,12-diene

KEGG C20711; MetaCyc CPD-14312; ChEBI 65037

Formed in:
- Copalyl diphosphate => PPi + miltiradiene (rxn23599, EC 4.2.3.-, 4.2.3.131)
Consumed in:
- 2 NADPH + 2 O2 + 2 H+ + miltiradiene => 3 H2O + 2 NADP + Ferruginol (rxn40461, EC 1.14.13.190)
- NADPH + O2 + H+ + miltiradiene => 2 H2O + NADP + dehydroabietadiene (rxn44858)
- 2 O2 + miltiradiene + 2 reduced [NADPH--hemoprotein reductase] <=> 3 H2O + 2 H+ + 11-oxomiltiradiene + 2 oxidized [NADPH--hemoprotein reductase] (rxn56169)
- 2 O2 + miltiradiene + 2 reduced [NADPH--hemoprotein reductase] <=> 3 H2O + 2 H+ + miltiradien-20-al + 2 oxidized [NADPH--hemoprotein reductase] (rxn56170)
- 2 O2 + 2 Reduced flavin + miltiradiene <=> 3 H2O + 2 H+ + 2 Flavin + 11-oxomiltiradiene (rxn58977)
- Acceptor + miltiradiene <=> dehydroabietadiene + Donor-H2 (rxn59609)